Inhibition GABAA receptor leads to Increase, Cell membrane depolarization
Key event relationship 2707, AOP-Wiki
Upstream event: Inhibition GABAA receptor
Downstream event: Increase, Cell membrane depolarization

Part of:
- Calcium overload in dopaminergic neurons of the substantia nigra leading to parkinsonian motor deficits (AOP 464)